Hierarchy: Enzymes (part 12 of 31)
KEGG BRITE hierarchy ko01000

[2. Transferases]
      K03820 lnt; apolipoprotein N-acyltransferase [EC:2.3.1.269]
    2.3.1.270 lyso-ornithine lipid O-acyltransferase
      K22617 olsA; lyso-ornithine lipid O-acyltransferase [EC:2.3.1.270]
    2.3.1.271 L-glutamate-5-semialdehyde N-acetyltransferase
      K22842 MRP; L-glutamate-5-semialdehyde N-acetyltransferase [EC:2.3.1.271]
    2.3.1.272 2-acetylphloroglucinol acetyltransferase
      K22838 phlA; 2-acetylphloroglucinol acetyltransferase [EC:2.3.1.272]
      K22839 phlC; 2-acetylphloroglucinol acetyltransferase [EC:2.3.1.272]
      K22840 phlB; 2-acetylphloroglucinol acetyltransferase [EC:2.3.1.272]
    2.3.1.273 diglucosylglycerate octanoyltransferase
      K22797 octT; diglucosylglycerate octanoyltransferase [EC:2.3.1.273]
    2.3.1.274 phosphate acyltransferase
      K03621 plsX; phosphate acyltransferase [EC:2.3.1.274]
    2.3.1.275 acyl phosphate:glycerol-3-phosphate acyltransferase
      K08591 plsY; acyl phosphate:glycerol-3-phosphate acyltransferase [EC:2.3.1.275]
    2.3.1.276 galactosamine-1-phosphate N-acetyltransferase
      K23144 K23144; UDP-N-acetylglucosamine diphosphorylase / glucose-1-phosphate thymidylyltransferase / UDP-N-acetylgalactosamine diphosphorylase / glucosamine-1-phosphate N-acetyltransferase / galactosamine-1-phosphate N-acetyltransferase [EC:2.7.7.23 2.7.7.24 2.7.7.83 2.3.1.157 2.3.1.276]
    2.3.1.277 phosphorylated butenolide synthase
      K22463 afsA; 2-oxo-3-(phosphooxy)propyl 3-oxoalkanoate synthase [EC:2.3.1.277]
    2.3.1.278 mycolipenoyl-CoA---2-(long-chain-fatty acyl)-trehalose mycolipenoyltransferase
      K23156 papA3; mycolipenoyl-CoA---2-(long-chain-fatty acyl)-trehalose mycolipenoyltransferase / long-chain-acyl-CoA---trehalose acyltransferase [EC:2.3.1.278 2.3.1.279]
    2.3.1.279 long-chain-acyl-CoA---trehalose acyltransferase
      K23156 papA3; mycolipenoyl-CoA---2-(long-chain-fatty acyl)-trehalose mycolipenoyltransferase / long-chain-acyl-CoA---trehalose acyltransferase [EC:2.3.1.278 2.3.1.279]
    2.3.1.280 (aminoalkyl)phosphonate N-acetyltransferase
      K09994 phnO; (aminoalkyl)phosphonate N-acetyltransferase / [protein]-L-lysine N-acetyltransferase [EC:2.3.1.280 2.3.1.338]
    2.3.1.281 5-hydroxydodecatetraenal polyketide synthase
      K23365 cpkA; 5-hydroxydodecatetraenal polyketide synthase CpkA [EC:2.3.1.281]
      K23366 cpkB; 5-hydroxydodecatetraenal polyketide synthase CpkB [EC:2.3.1.281]
      K23367 cpkC; 5-hydroxydodecatetraenal polyketide synthase CpkC [EC:2.3.1.281]
    2.3.1.282 phenolphthiocerol/phthiocerol/phthiodiolone dimycocerosyl transferase
      K23414 papA5; phenolphthiocerol/phthiocerol/phthiodiolone dimycocerosyl transferase [EC:2.3.1.282]
    2.3.1.283 2'-acyl-2-O-sulfo-trehalose (hydroxy)phthioceranyltransferase
      K23415 papA1; 2'-acyl-2-O-sulfo-trehalose (hydroxy)phthioceranyltransferase [EC:2.3.1.283]
    2.3.1.284 3'-(hydroxy)phthioceranyl-2'-palmitoyl(stearoyl)-2-O-sulfo-trehalose (hydroxy)phthioceranyltransferase
      K23416 chp1; 3'-(hydroxy)phthioceranyl-2'-palmitoyl(stearoyl)-2-O-sulfo-trehalose (hydroxy)phthioceranyltransferase [EC:2.3.1.284]
    2.3.1.285 (13S,14R)-1,13-dihydroxy-N-methylcanadine 13-O-acetyltransferase
      K22095 AT1; (13S,14R)-1,13-dihydroxy-N-methylcandine 13-O-acetyltransferase [EC:2.3.1.285]
    2.3.1.286 protein acetyllysine N-acetyltransferase
      K11121 SIR2; NAD-dependent protein deacetylase SIR2 [EC:2.3.1.286]
      K11411 SIRT1, SIR2L1; NAD-dependent protein deacetylase sirtuin 1 [EC:2.3.1.286]
      K11412 SIRT2, SIR2L2; NAD-dependent protein deacetylase sirtuin 2 [EC:2.3.1.286]
      K11413 SIRT3, SIR2L3; NAD-dependent protein deacetylase sirtuin 3 [EC:2.3.1.286]
      K11414 SIRT4, SIR2L4; NAD-dependent protein deacetylase/lipoamidase sirtuin 4 [EC:2.3.1.286 2.3.1.313]
      K11415 SIRT5, SIR2L5; NAD-dependent protein deacetylase sirtuin 5 [EC:2.3.1.286]
      K11416 SIRT6, SIR2L6; NAD-dependent protein deacetylase sirtuin 6 [EC:2.3.1.286]
      K11417 SIRT7, SIR2L7; NAD-dependent protein deacetylase sirtuin 7 [EC:2.3.1.286]
      K12410 cobB, srtN, npdA; NAD-dependent protein deacetylase/lipoamidase [EC:2.3.1.286 2.3.1.313]
    2.3.1.287 phthioceranic/hydroxyphthioceranic acid synthase
      K12431 pks2; phthioceranic/hydroxyphthioceranic acid synthase [EC:2.3.1.287]
    2.3.1.288 2-O-sulfo trehalose long-chain-acyltransferase
      K22795 papA2; 2-O-sulfo trehalose long-chain-acyltransferase [EC:2.3.1.288]
    2.3.1.289 aureothin polyketide synthase system
      K23744 aurA; aureothin polyketide synthase system AurA [EC:2.3.1.289]
      K23745 aurB; aureothin polyketide synthase system AurB [EC:2.3.1.289]
      K23746 aurC; aureothin polyketide synthase system AurC [EC:2.3.1.289]
    2.3.1.290 spectinabilin polyketide synthase system
      K23747 norA; spectinabilin polyketide synthase system NorA [EC:2.3.1.290]
      K23748 norB; spectinabilin polyketide synthase system NorB [EC:2.3.1.290]
      K23749 norC; spectinabilin polyketide synthase system NorC [EC:2.3.1.290]
    2.3.1.291 sphingoid base N-palmitoyltransferase
      K23727 CERS5_6, LASS5_6; sphingoid base N-palmitoyltransferase [EC:2.3.1.291]
      K28195 LOH2; ceramide synthase [EC:2.3.1.291]
    2.3.1.292 (phenol)carboxyphthiodiolenone synthase
      K12440 ppsA; phthiocerol/phenolphthiocerol synthesis type-I polyketide synthase A [EC:2.3.1.292]
      K12441 ppsB; phthiocerol/phenolphthiocerol synthesis type-I polyketide synthase B [EC:2.3.1.292]
      K12442 ppsC; phthiocerol/phenolphthiocerol synthesis type-I polyketide synthase C [EC:2.3.1.292]
      K12443 ppsD; phthiocerol/phenolphthiocerol synthesis type-I polyketide synthase D [EC:2.3.1.292]
      K12444 ppsE; phthiocerol/phenolphthiocerol synthesis type-I polyketide synthase E [EC:2.3.1.292]
    2.3.1.293 meromycolic acid 3-oxoacyl-(acyl carrier protein) synthase I
      K11609 kasA; meromycolic acid 3-oxoacyl-[acyl-carrier protein] synthase I [EC:2.3.1.293]
    2.3.1.294 meromycolic acid 3-oxoacyl-(acyl carrier protein) synthase II
      K27070 kasB; meromycolic acid 3-oxoacyl-[acyl-carrier protein] synthase II [EC:2.3.1.294]
    2.3.1.295 mycoketide-CoA synthase
      K12436 pks12; mycoketide-CoA synthase [EC:2.3.1.295]
    2.3.1.296 omega-hydroxyceramide transacylase
      K16813 PNPLA1; omega-hydroxyceramide transacylase [EC:2.3.1.296]
    2.3.1.297 very-long-chain ceramide synthase
      K04709 LAG1, LAC1; very-long-chain ceramide synthase [EC:2.3.1.297]
      K24621 CERS2_4, LASS2_4; very-long-chain ceramide synthase [EC:2.3.1.297]
      K24622 CERS3, LASS3; very-long-chain ceramide synthase / ultra-long-chain ceramide synthase [EC:2.3.1.297 2.3.1.298]
      K28194 LOH1_3; very-long-chain ceramide synthase [EC:2.3.1.297]
    2.3.1.298 ultra-long-chain ceramide synthase
      K24622 CERS3, LASS3; very-long-chain ceramide synthase / ultra-long-chain ceramide synthase [EC:2.3.1.297 2.3.1.298]
    2.3.1.299 sphingoid base N-stearoyltransferase
      K04710 CERS1, LASS1; sphingoid base N-stearoyltransferase [EC:2.3.1.299]
    2.3.1.300 branched-chain beta-ketoacyl-[acyl-carrier-protein] synthase
    2.3.1.301 mycobacterial beta-ketoacyl-[acyl carrier protein] synthase III
      K11608 mtfabH; mycobacterial beta-ketoacyl-[acyl-carrier protein] synthase III [EC:2.3.1.301]
    2.3.1.302 hydroxycinnamoyl-CoA:5-hydroxyanthranilate N-hydroxycinnamoyltransferase
      K25042 HHT; hydroxycinnamoyl-CoA:5-hydroxyanthranilate N-hydroxycinnamoyltransferase [EC:2.3.1.302]
    2.3.1.303 alpha-L-Rha-(1->2)-alpha-D-Man-(1->2)-alpha-D-Man-(1->3)-alpha-D-Gal-PP-Und 2IV-O-acetyltransferase
      K25194 rfbL, wbaL; O-antigen biosynthesis O-acetyltransferase [EC:2.3.1.303]
    2.3.1.304 poly[(R)-3-hydroxyalkanoate] polymerase
      K03821 phaC, phbC; poly[(R)-3-hydroxyalkanoate] polymerase subunit PhaC [EC:2.3.1.304]
    2.3.1.305 acyl-[acyl-carrier protein]---UDP-2-acetamido-3-amino-2,3-dideoxy-alpha-D-glucopyranose N-acyltransferase
    2.3.1.306 acetyl-CoA:lysine N6-acetyltransferase
      K18854 LYC1; acetyl-CoA:lysine N6-acetyltransferase [EC:2.3.1.306]
    2.3.1.307 6-diazo-5-oxo-L-norleucine Nalpha-acetyltranferase
      K25601 azpI; 6-diazo-5-oxo-L-norleucine Nalpha-acetyltranferase [EC:2.3.1.307]
    2.3.1.308 tubulin N-terminal N-acetyltransferase NAT9
      K25762 NAT9; tubulin N-terminal N-acetyltransferase [EC:2.3.1.308]
    2.3.1.309 [beta-tubulin]-L-lysine N-acetyltransferase
      K20793 NAA50, NAT5; N-alpha-acetyltransferase 50 [EC:2.3.1.258 2.3.1.309]
    2.3.1.310 benzoylsuccinyl-CoA thiolase
      K07549 bbsA; benzoylsuccinyl-CoA thiolase BbsA subunit [EC:2.3.1.310]
      K07550 bbsB; benzoylsuccinyl-CoA thiolase BbsB subunit [EC:2.3.1.310]
    2.3.1.311 tRNA carboxymethyluridine synthase
      K07739 ELP3, KAT9; elongator complex protein 3 (tRNA carboxymethyluridine synthase) [EC:2.3.1.311]
    2.3.1.312 D-glutamate N-acetyltransferase
      K26272 dgcN; D-glutamate N-acetyltransferase [EC:2.3.1.312]
    2.3.1.313 NAD-dependent lipoamidase
      K11414 SIRT4, SIR2L4; NAD-dependent protein deacetylase/lipoamidase sirtuin 4 [EC:2.3.1.286 2.3.1.313]
      K12410 cobB, srtN, npdA; NAD-dependent protein deacetylase/lipoamidase [EC:2.3.1.286 2.3.1.313]
    2.3.1.314 phytol O-acyltransferase
      K27538 PES; diacylglycerol/phytol O-acyltransferase [EC:2.3.1.20 2.3.1.314]
      K27539 K27539; diacylglycerol/phytol O-acyltransferase [EC:2.3.1.20 2.3.1.314]
    2.3.1.315 succinyl-CoA:cyclohexane-1-carboxylate CoA transferase
      K27540 E2.3.1.315; succinyl-CoA:cyclohexane-1-carboxylate CoA transferase [EC:2.3.1.315]
    2.3.1.316 N-hydroxyputrescine acetyltransferase
      K27489 fbsK; N-hydroxyputrescine acetyltransferase [EC:2.3.1.316]
    2.3.1.317 3-dehydrocarnitine:acetyl-CoA trimethylamine transferase
      K27837 cdhC; 3-dehydrocarnitine:acetyl-CoA trimethylamine transferase [EC:2.3.1.317]
    2.3.1.318 3-oxoadipate:acetyl-CoA acetyltransferase
      K27848 E2.3.1.318; 3-oxoadipate:acetyl-CoA acetyltransferase [EC:2.3.1.318]
    2.3.1.319 3,5-dioxohexanoate:acetyl-CoA acetone transferase
      K27838 E2.3.1.319; 3,5-dioxohexanoate:acetyl-CoA acetone transferase [EC:2.3.1.319]
    2.3.1.320 taxoid C-13 O-(3-amino-3-phenylpropanoyl)transferase
      K27849 BAPT; taxoid C-13 O-(3-amino-3-phenylpropanoyl)transferase [EC:2.3.1.320]
    2.3.1.321 3'-N-debenzoyltaxol N-benzoyltransferase
      K27850 DBTNBT; 3'-N-debenzoyltaxol N-benzoyltransferase [EC:2.3.1.321]
    2.3.1.322 akuammiline synthase
      K27839 AKS1; akuammiline synthase 1 [EC:2.3.1.322]
      K27840 AKS2; akuammiline synthase 2 [EC:2.3.1.322]
    2.3.1.323 stemmadenine O-acetyltransferase
      K27791 SAT; stemmadenine O-acetyltransferase [EC:2.3.1.323]
    2.3.1.324 chlorogenate caffeoyltransferase
      K27987 CCT; chlorogenate caffeoyltransferase [EC:2.3.1.324]
    2.3.1.325 17,18-epoxy-17-hydroxycur-19-ene N-malonyltransferase
      K27784 AT; 17,18-epoxy-17-hydroxycur-19-ene N-malonyltransferase [EC:2.3.1.325]
    2.3.1.326 (19E)-17,18-epoxy-17-hydroxycur-19-ene N-acetyltransferase
      K27785 AT; (19E)-17,18-epoxy-17-hydroxycur-19-ene N-acetyltransferase [EC:2.3.1.326]
    2.3.1.327 long-chain acyl-[acp]:L-phenylalanine N-acyltransferase
      K27985 nasA; long-chain acyl-[acp]:L-phenylalanine N-acyltransferase [EC:2.3.1.327]
    2.3.1.328 branched-chain 2-oxoacid:malonyl-[acyl-carrier protein] acyltransferase
      K27986 nasB; branched-chain 2-oxoacid:malonyl-[acyl-carrier protein] acyltransferase [EC:2.3.1.328]
    2.3.1.329 isonitrile lipopeptide synthase
      K28320 mmaA; isonitrile lipopeptide synthase [EC:2.3.1.329]
      K28321 scoA; isonitrile lipopeptide synthase / L-lysine---[L-lysyl-carrier protein] ligase [EC:2.3.1.329 6.2.1.77]
    2.3.1.330 D-xylulose 5-phosphate:acyl-carrier protein glycolyltransferase system
      K28322 napB, qncN, sclQ2; D-xylulose 5-phosphate:acyl-carrier protein glycolyltransferase system subunit alpha [EC:2.3.1.330]
      K28323 napD, qncL; D-xylulose 5-phosphate:acyl-carrier protein glycolyltransferase system subunit beta [EC:2.3.1.330]
      K28324 sclQ3; D-xylulose 5-phosphate:acyl-carrier protein glycolyltransferase system subunit beta [EC:2.3.1.330]
      K28325 sclQ4; D-xylulose 5-phosphate:acyl-carrier protein glycolyltransferase system subunit beta [EC:2.3.1.330]
    2.3.1.331 phenylglycine N-acetyltransferase
      K28317 natA; phenylglycine N-acetyltransferase [EC:2.3.1.331]
    2.3.1.332 medium-chain-alcohol O-fatty-acyltransferase
      K11171 DGAT2L3, AWAT1; diacylglycerol O-acyltransferase 2-like protein 3 [EC:2.3.1.75 2.3.1.332]
      K28314 PhWS1; acyl-CoA:medium-chain-alcohol O-acyltransferase [EC:2.3.1.332]
    2.3.1.333 3-oxoglutarate synthase
      K28318 E2.3.1.333; 3-oxoglutarate synthase [EC:2.3.1.333]
    2.3.1.334 cocaine synthase
      K28301 E2.3.1.334; cocaine synthase [EC:2.3.1.334]
    2.3.1.335 6-hydroxymusizin-2-carbonyl-[acyl-carrier protein] synthase
      K28740 CoPKS, CrPKS; 6-hydroxymusizin-2-carbonyl-ACP/atrochrysone-2-carbonyl-ACP synthase/thioesterase [EC:2.3.1.335 2.3.1.336 3.1.2.35 3.1.2.34]
      K28741 SPOP; 6-hydroxymusizin-2-carbonyl-[acyl-carrier protein] synthase [EC:2.3.1.335]
    2.3.1.336 atrochrysone-2-carbonyl-[acyl-carrier protein] synthase
      K15415 TPCC, MDPG, GEDC, ACAS; atrochrysone-2-carbonyl-[acyl-carrier protein] synthase [EC:2.3.1.336]
      K28740 CoPKS, CrPKS; 6-hydroxymusizin-2-carbonyl-ACP/atrochrysone-2-carbonyl-ACP synthase/thioesterase [EC:2.3.1.335 2.3.1.336 3.1.2.35 3.1.2.34]
    2.3.1.337 conjugated bile acid:L-amino acid N-acyltransferase
    2.3.1.338 [protein]-L-lysine N-acetyltransferase
      K03789 rimI; [ribosomal protein S18]-alanine N-acetyltransferase / [ribosomal protein L31]-L-lysine N-acetyltransferase [EC:2.3.1.266 2.3.1.338]
      K03826 yiaB_C; [protein]-L-lysine N-acetyltransferase [EC:2.3.1.338]
      K09181 patZ; [protein]-L-lysine N-acetyltransferase [EC:2.3.1.338]
      K09994 phnO; (aminoalkyl)phosphonate N-acetyltransferase / [protein]-L-lysine N-acetyltransferase [EC:2.3.1.280 2.3.1.338]
      K13706 ABHD14; [protein]-L-lysine N-acetyltransferase [EC:2.3.1.338]
    2.3.1.339 aromatic amino acid N-acyltransferase
      K29110 tyzA; aromatic amino acid N-acyltransferase [EC:2.3.1.339]
      K29111 trzA; aromatic amino acid N-acyltransferase [EC:2.3.1.339]
      K29112 oxzA; aromatic amino acid N-acyltransferase [EC:2.3.1.339]
  2.3.2 Aminoacyltransferases
    2.3.2.1 D-glutamyltransferase
    2.3.2.2 gamma-glutamyltransferase
      K00681 ggt; gamma-glutamyltranspeptidase / glutathione hydrolase [EC:2.3.2.2 3.4.19.13]
      K18592 GGT1_5, CD224; gamma-glutamyltranspeptidase / glutathione hydrolase / leukotriene-C4 hydrolase [EC:2.3.2.2 3.4.19.13 3.4.19.14]
    2.3.2.3 lysyltransferase
      K14205 mprF, fmtC; phosphatidylglycerol lysyltransferase [EC:2.3.2.3]
    2.3.2.5 glutaminyl-peptide cyclotransferase
      K00683 QPCT; glutaminyl-peptide cyclotransferase [EC:2.3.2.5]
      K22757 QCT, qpcT; glutaminyl-peptide cyclotransferase [EC:2.3.2.5]
    2.3.2.6 lysine/arginine leucyltransferase
      K00684 aat; leucyl/phenylalanyl-tRNA---protein transferase [EC:2.3.2.6]
    2.3.2.7 aspartyltransferase
    2.3.2.8 arginyltransferase
      K00685 ATE1; arginyl-tRNA---protein transferase [EC:2.3.2.8]
      K21419 ATEL1; arginyl-tRNA---protein transferase [EC:2.3.2.8]
    2.3.2.9 agaritine gamma-glutamyltransferase
    2.3.2.10 UDP-N-acetylmuramoylpentapeptide-lysine N6-alanyltransferase
      K05363 murM; serine/alanine adding enzyme [EC:2.3.2.10]
    2.3.2.11 alanylphosphatidylglycerol synthase
    2.3.2.12 peptidyltransferase
    2.3.2.13 protein-glutamine gamma-glutamyltransferase
      K00686 tgl; protein-glutamine gamma-glutamyltransferase [EC:2.3.2.13]
      K03917 F13A1; coagulation factor XIII A1 polypeptide [EC:2.3.2.13]
      K05619 TGM1; transglutaminase 1 [EC:2.3.2.13]
      K05620 TGM3; transglutaminase 3 [EC:2.3.2.13]
      K05621 TGM4; transglutaminase 4 [EC:2.3.2.13]
      K05622 TGM5; transglutaminase 5 [EC:2.3.2.13]
      K05623 TGM7; transglutaminase 7 [EC:2.3.2.13]
      K05624 TGM6; transglutaminase 6 [EC:2.3.2.13]
      K05625 TGM2; transglutaminase 2 [EC:2.3.2.13]
      K22452 tgpA; protein-glutamine gamma-glutamyltransferase [EC:2.3.2.13]
    2.3.2.14 D-alanine gamma-glutamyltransferase
    2.3.2.15 glutathione gamma-glutamylcysteinyltransferase
      K05941 E2.3.2.15; glutathione gamma-glutamylcysteinyltransferase [EC:2.3.2.15]
    2.3.2.16 lipid II:glycine glycyltransferase
      K11693 femX, fmhB; peptidoglycan pentaglycine glycine transferase (the first glycine) [EC:2.3.2.16]
    2.3.2.17 N-acetylmuramoyl-L-alanyl-D-glutamyl-L-lysyl-(N6-glycyl)-D-alanyl-D-alanine-diphosphoundecaprenyl-N-acetylglucosamine:glycine glycyltransferase
      K11694 femA; peptidoglycan pentaglycine glycine transferase (the second and third glycine) [EC:2.3.2.17]
    2.3.2.18 N-acetylmuramoyl-L-alanyl-D-glutamyl-L-lysyl-(N6-triglycine)-D-alanyl-D-alanine-diphosphoundecaprenyl-N-acetylglucosamine:glycine glycyltransferase
      K11695 femB; peptidoglycan pentaglycine glycine transferase (the fourth and fifth glycine) [EC:2.3.2.18]
    2.3.2.19 ribostamycin 4-(gamma-L-glutamylamino)-(S)-2-hydroxybutanoate transferase
      K13563 btrH; ribostamycin:4-(gamma-L-glutamylamino)-(S)-2-hydroxybutanoyl-[BtrI acyl-carrier protein] 4-(gamma-L-glutamylamino)-(S)-2-hydroxybutanoate transferase [EC:2.3.2.19]
    2.3.2.20 cyclo(L-leucyl-L-phenylalanyl) synthase
      K21382 albC; cyclo(L-leucyl-L-phenylalanyl) synthase [EC:2.3.2.20]
    2.3.2.21 cyclo(L-tyrosyl-L-tyrosyl) synthase
      K17484 E2.3.2.21; cyclo(L-tyrosyl-L-tyrosyl) synthase [EC:2.3.2.21]
    2.3.2.22 cyclo(L-leucyl-L-leucyl) synthase
      K17485 yvmC; cyclo(L-leucyl-L-leucyl) synthase [EC:2.3.2.22]
    2.3.2.23 E2 ubiquitin-conjugating enzyme
      K02207 UBE2R, UBC3, CDC34; ubiquitin-conjugating enzyme E2 R [EC:2.3.2.23]
      K04552 UBE2L3, UBCH7; ubiquitin-conjugating enzyme E2 L3 [EC:2.3.2.23]
      K04553 UBE2L6, UBCH8; ubiquitin/ISG15-conjugating enzyme E2 L6 [EC:2.3.2.23]
      K04554 UBE2J2, NCUBE2, UBC6; ubiquitin-conjugating enzyme E2 J2 [EC:2.3.2.23]
      K04555 UBE2G2, UBC7; ubiquitin-conjugating enzyme E2 G2 [EC:2.3.2.23]
      K04649 UBE2K, HIP2, UBC1; ubiquitin-conjugating enzyme (huntingtin interacting protein 2) [EC:2.3.2.23]
      K06688 UBE2C, UBC11; ubiquitin-conjugating enzyme E2 C [EC:2.3.2.23]
      K06689 UBE2D, UBC4, UBC5; ubiquitin-conjugating enzyme E2 D [EC:2.3.2.23]
      K10573 UBE2A, UBC2, RAD6A; ubiquitin-conjugating enzyme E2 A [EC:2.3.2.23]
      K10574 UBE2B, RAD6B; ubiquitin-conjugating enzyme E2 B [EC:2.3.2.23]
      K10575 UBE2G1, UBC7; ubiquitin-conjugating enzyme E2 G1 [EC:2.3.2.23]
      K10576 UBE2H, UBC8; ubiquitin-conjugating enzyme E2 H [EC:2.3.2.23]
      K10578 UBE2J1, NCUBE1, UBC6; ubiquitin-conjugating enzyme E2 J1 [EC:2.3.2.23]
      K10580 UBE2N, BLU, UBC13; ubiquitin-conjugating enzyme E2 N [EC:2.3.2.23]
      K10582 UBE2Q; ubiquitin-conjugating enzyme E2 Q [EC:2.3.2.23]
      K10583 UBE2S, E2EPF; ubiquitin-conjugating enzyme E2 S [EC:2.3.2.23]
      K10584 UBE2U; ubiquitin-conjugating enzyme E2 U [EC:2.3.2.23]
      K10585 UBE2Z; ubiquitin-conjugating enzyme E2 Z [EC:2.3.2.23]
      K10586 BIRC6, BRUCE; baculoviral IAP repeat-containing protein 6 (apollon) [EC:2.3.2.23]
      K10688 UBE2W, UBC16; ubiquitin-conjugating enzyme E2 W [EC:2.3.2.23 2.3.2.25]
      K10689 PEX4; peroxin-4 [EC:2.3.2.23]
      K13960 UBE2T, HSPC150; ubiquitin-conjugating enzyme E2 T [EC:2.3.2.23]
      K20217 UBE2E; ubiquitin-conjugating enzyme E2 E [EC:2.3.2.23]
      K26432 I215L; Asfivirus ubiquitin-conjugating enzyme E2 [EC:2.3.2.23]
    2.3.2.24 (E3-independent) E2 ubiquitin-conjugating enzyme
      K10581 UBE2O; ubiquitin-conjugating enzyme E2 O [EC:2.3.2.24]
    2.3.2.25 N-terminal E2 ubiquitin-conjugating enzyme
      K10688 UBE2W, UBC16; ubiquitin-conjugating enzyme E2 W [EC:2.3.2.23 2.3.2.25]
    2.3.2.26 HECT-type E3 ubiquitin transferase
      K03874 HECT; other hect domain ubiquitin protein ligase E3 [EC:2.3.2.26]
      K04678 SMURF; E3 ubiquitin ligase SMURF1/2 [EC:2.3.2.26]
      K05630 WWP2, AIP2; NEDD4-like E3 ubiquitin-protein ligase WWP2 [EC:2.3.2.26]
      K05632 ITCH, AIP4; E3 ubiquitin-protein ligase Itchy [EC:2.3.2.26]
      K05633 WWP1, AIP5; NEDD4-like E3 ubiquitin-protein ligase WWP1 [EC:2.3.2.26]
      K10587 UBE3A, E6AP; ubiquitin-protein ligase E3 A [EC:2.3.2.26]
      K10588 UBE3B; ubiquitin-protein ligase E3 B [EC:2.3.2.26]
      K10589 UBE3C; ubiquitin-protein ligase E3 C [EC:2.3.2.26]
      K10590 TRIP12; E3 ubiquitin-protein ligase TRIP12 [EC:2.3.2.26]
      K10591 NEDD4, RSP5; E3 ubiquitin-protein ligase NEDD4 [EC:2.3.2.26]
      K10592 HUWE1, MULE, ARF-BP1, TOM1; E3 ubiquitin-protein ligase HUWE1 [EC:2.3.2.26]
      K10593 EDD1, UBR5; E3 ubiquitin-protein ligase EDD1 [EC:2.3.2.26]
      K10594 HERC1; E3 ubiquitin-protein ligase HERC1 [EC:2.3.2.26]
      K10595 HERC2; E3 ubiquitin-protein ligase HERC2 [EC:2.3.2.26]
      K10614 HERC3; E3 ubiquitin-protein ligase HERC3 [EC:2.3.2.26]
      K10615 HERC4; E3 ubiquitin-protein ligase HERC4 [EC:2.3.2.26]
      K12166 HACE1; E3 ubiquitin-protein ligase HACE1 [EC:2.3.2.26]
      K12167 HECW1; E3 ubiquitin-protein ligase HECW1 [EC:2.3.2.26]
      K12168 HECW2; E3 ubiquitin-protein ligase HECW2 [EC:2.3.2.26]
      K12231 HECTD1; E3 ubiquitin-protein ligase HECTD1 [EC:2.3.2.26]
      K12232 HECTD2; E3 ubiquitin-protein ligase HECTD2 [EC:2.3.2.26]
      K12233 HECTD3; E3 ubiquitin-protein ligase HECTD3 [EC:2.3.2.26]
      K13305 NEDD4L; E3 ubiquitin-protein ligase NEDD4-like [EC:2.3.2.26]
      K17849 HECTD4; E3 ubiquitin-protein ligase HECTD4 [EC:2.3.2.26]
      K20803 UBE3D; ubiquitin-protein ligase E3 D [EC:2.3.2.26]
      K22370 AREL1; apoptosis-resistant E3 ubiquitin protein ligase 1 [EC:2.3.2.26]
      K22371 G2H3; G2/M phase-specific E3 ubiquitin-protein ligase [EC:2.3.2.26]
    2.3.2.27 RING-type E3 ubiquitin transferase
      K01931 NEUR; protein neuralized [EC:2.3.2.27]
      K03173 TRAF2; TNF receptor-associated factor 2 [EC:2.3.2.27]
      K03175 TRAF6; TNF receptor-associated factor 6 [EC:2.3.2.27]
      K04506 SIAH1; E3 ubiquitin-protein ligase SIAH1 [EC:2.3.2.27]
      K04707 CBL; E3 ubiquitin-protein ligase CBL [EC:2.3.2.27]
      K04725 XIAP, BIRC4; E3 ubiquitin-protein ligase XIAP [EC:2.3.2.27]
      K06058 DTX; deltex [EC:2.3.2.27]
      K06643 MDM2; E3 ubiquitin-protein ligase Mdm2 [EC:2.3.2.27]
      K06664 PEX2, PXMP3; peroxin-2 [EC:2.3.2.27 2.3.2.36]
      K07963 TRIM23, ARFD1; tripartite motif-containing protein 23 [EC:2.3.2.27]
      K08285 TRIM18, MID1; midline 1 [EC:2.3.2.27]
      K08742 SIAH2; E3 ubiquitin-protein ligase SIAH2 [EC:2.3.2.27]
      K08881 TRIM24, TIF1A; tripartite motif-containing protein 24 [EC:2.3.2.27]
      K08882 TRIM28, TIF1B; tripartite motif-containing protein 28 [EC:2.3.2.27]
      K08883 TRIM33, TIF1G; tripartite motif-containing protein 33 [EC:2.3.2.27]
      K09561 STUB1, CHIP; STIP1 homology and U-box containing protein 1 [EC:2.3.2.27]
      K10143 RFWD2, COP1; E3 ubiquitin-protein ligase RFWD2 [EC:2.3.2.27]
      K10144 RCHY1, PIRH2; RING finger and CHY zinc finger domain-containing protein 1 [EC:2.3.2.27]
      K10596 UBE4A; ubiquitin conjugation factor E4 A [EC:2.3.2.27]
      K10597 UBE4B, UFD2; ubiquitin conjugation factor E4 B [EC:2.3.2.27]
      K10599 PRPF19, PRP19; pre-mRNA-processing factor 19 [EC:2.3.2.27]
      K10600 UBOX5, UIP5; U-box domain-containing protein 5 [EC:2.3.2.27]
      K10601 SYVN1, HRD1; E3 ubiquitin-protein ligase synoviolin [EC:2.3.2.27]
      K10602 NHLRC1; E3 ubiquitin-protein ligase NHLRC1 [EC:2.3.2.27]
      K10604 MGRN1; E3 ubiquitin-protein ligase MGRN1 [EC:2.3.2.27]
      K10605 BRCA1; breast cancer type 1 susceptibility protein [EC:2.3.2.27]
      K10606 FANCL, PHF9; E3 ubiquitin-protein ligase FANCL [EC:2.3.2.27]
      K10607 TRIM32, HT2A; tripartite motif-containing protein 32 [EC:2.3.2.27]
      K10608 TRIM37, MUL; tripartite motif-containing protein 37 [EC:2.3.2.27]
      K10624 RBBP6; E3 ubiquitin-protein ligase RBBP6 [EC:2.3.2.27]
      K10625 UBR1; E3 ubiquitin-protein ligase UBR1 [EC:2.3.2.27]
      K10626 UBR2; E3 ubiquitin-protein ligase UBR2 [EC:2.3.2.27]
      K10627 RAD18; E3 ubiquitin-protein ligase RAD18 [EC:2.3.2.27]
      K10628 RAG1; V(D)J recombination-activating protein 1 [EC:2.3.2.27]
      K10629 RNF128, GRAIL; E3 ubiquitin-protein ligase RNF128 [EC:2.3.2.27]
      K10631 TOPORS; E3 ubiquitin-protein ligase Topors [EC:2.3.2.27]
      K10632 BRAP; BRCA1-associated protein [EC:2.3.2.27]
      K10633 PJA1; E3 ubiquitin-protein ligase Praja1 [EC:2.3.2.27]
      K10634 PJA2; E3 ubiquitin-protein ligase Praja2 [EC:2.3.2.27]
      K10635 RNF111; E3 ubiquitin-protein ligase Arkadia [EC:2.3.2.27]
      K10637 MYLIP, MIR; E3 ubiquitin-protein ligase MYLIP [EC:2.3.2.27]
      K10638 UHRF1, NP95; E3 ubiquitin-protein ligase UHRF1 [EC:2.3.2.27]
      K10639 CCNB1IP1, HEI10; E3 ubiquitin-protein ligase CCNP1IP1 [EC:2.3.2.27]
      K10640 RNF25, AO7; E3 ubiquitin-protein ligase RNF25 [EC:2.3.2.27]
      K10641 LRSAM1; E3 ubiquitin-protein ligase LRSAM1 [EC:2.3.2.27]
      K10642 DZIP3; E3 ubiquitin-protein ligase DZIP3 [EC:2.3.2.27]
      K10643 CNOT4, NOT4, MOT2; CCR4-NOT transcription complex subunit 4 [EC:2.3.2.27]
      K10644 CHFR; E3 ubiquitin-protein ligase CHFR [EC:2.3.2.27]
      K10645 MIB; E3 ubiquitin-protein ligase mind-bomb [EC:2.3.2.27]
      K10646 TRAF7, RFWD1; E3 ubiquitin-protein ligase TRAF7 [EC:2.3.2.27]
      K10647 TRIM1, MID2; midline 2 [EC:2.3.2.27]
      K10648 TRIM5; tripartite motif-containing protein 5 [EC:2.3.2.27]
      K10650 TRIM11; tripartite motif-containing protein 11 [EC:2.3.2.27]
      K10651 TRIM21, SSA1; tripartite motif-containing protein 21 [EC:2.3.2.27]
      K10652 TRIM25, EFP; tripartite motif-containing protein 25 [EC:2.3.2.27]
      K10655 TRIM63, MURF1; tripartite motif-containing protein 63 [EC:2.3.2.27]
      K10656 MARCH1_8; E3 ubiquitin-protein ligase MARCH1/8 [EC:2.3.2.27]
      K10657 MARCH2_3; E3 ubiquitin-protein ligase MARCH2/3 [EC:2.3.2.27]
      K10659 MARCH4_9_11; E3 ubiquitin-protein ligase MARCH4/9/11 [EC:2.3.2.27]
      K10660 MARCH5; E3 ubiquitin-protein ligase MARCH5 [EC:2.3.2.27]
      K10661 MARCH6, DOA10; E3 ubiquitin-protein ligase MARCH6 [EC:2.3.2.27]
      K10662 MARCH7, AXOT; E3 ubiquitin-protein ligase MARCH7 [EC:2.3.2.27]
      K10663 ATL4; E3 ubiquitin-protein ligase ATL4 [EC:2.3.2.27]
      K10664 ATL6S; E3 ubiquitin-protein ligase ATL6/9/15/31/42/55 [EC:2.3.2.27]
      K10665 MARCH10; E3 ubiquitin-protein ligase MARCH10 [EC:2.3.2.27]
      K10666 RNF5_185; E3 ubiquitin-protein ligase RNF5/185 [EC:2.3.2.27]
      K10667 RNF8; E3 ubiquitin-protein ligase RNF8 [EC:2.3.2.27]
      K10668 RNF138; E3 ubiquitin-protein ligase RNF138 [EC:2.3.2.27]
      K10691 UBR4, ZUBR1; E3 ubiquitin-protein ligase UBR4 [EC:2.3.2.27]
      K10692 LNX1_2; ligand of Numb protein X 1/2 [EC:2.3.2.27]
      K10694 ZNRF1_2; E3 ubiquitin-protein ligase ZNRF1/2 [EC:2.3.2.27]
      K10695 RNF1_2; E3 ubiquitin-protein ligase RNF1/2 [EC:2.3.2.27]
      K10696 BRE1; E3 ubiquitin-protein ligase BRE1 [EC:2.3.2.27]
      K11964 PELI; pellino [EC:2.3.2.27]
      K11978 UBR3; E3 ubiquitin-protein ligase UBR3 [EC:2.3.2.27]
      K11979 UBR7; E3 ubiquitin-protein ligase UBR7 [EC:2.3.2.27]
      K11981 RNF41, NRDP1; E3 ubiquitin-protein ligase NRDP1 [EC:2.3.2.27]
      K11982 RNF115_126; E3 ubiquitin-protein ligase RNF115/126 [EC:2.3.2.27]
      K11983 RNF182; E3 ubiquitin-protein ligase RNF182 [EC:2.3.2.27]
      K11985 TRAIP, TRIP; TRAF-interacting protein [EC:2.3.2.27]
      K11998 TRIM4; tripartite motif-containing protein 4 [EC:2.3.2.27]
      K12001 TRIM8; tripartite motif-containing protein 8 [EC:2.3.2.27]
      K12003 TRIM13; tripartite motif-containing protein 13 [EC:2.3.2.27]
      K12006 TRIM16; tripartite motif-containing protein 16 [EC:2.3.2.27]
      K12007 TRIM17; tripartite motif-containing protein 17 [EC:2.3.2.27]
      K12009 TRIM27, RFP; tripartite motif-containing protein 27 [EC:2.3.2.27]
      K12011 TRIM31; tripartite motif-containing protein 31 [EC:2.3.2.27]
      K12013 TRIM36; tripartite motif-containing protein 36 [EC:2.3.2.27]
      K12014 TRIM38; tripartite motif-containing protein 38 [EC:2.3.2.27]
      K12015 TRIM39, BTR; tripartite motif-containing protein 39 / bloodthirsty-related gene family protein [EC:2.3.2.27]
      K12017 TRIM41; tripartite motif-containing protein 41 [EC:2.3.2.27]
      K12026 TRIM56; tripartite motif-containing protein 56 [EC:2.3.2.27]
      K12027 TRIM58; tripartite motif-containing protein 58 [EC:2.3.2.27]
      K12030 TRIM62; tripartite motif-containing protein 62 [EC:2.3.2.27]
      K12033 TRIM68; tripartite motif-containing protein 68 [EC:2.3.2.27]
      K12034 TRIM69; tripartite motif-containing protein 69 [EC:2.3.2.27]
      K12035 TRIM71; tripartite motif-containing protein 71 [EC:2.3.2.27]
      K12169 KPC1, RNF123; Kip1 ubiquitination-promoting complex protein 1 [EC:2.3.2.27]
      K12170 RNF125; E3 ubiquitin-protein ligase RNF125 [EC:2.3.2.27]
      K12171 SH3RF, POSH; E3 ubiquitin-protein ligase SH3RF [EC:2.3.2.27]
      K13346 PEX10; peroxin-10 [EC:2.3.2.27]
      K15682 PDZRN3_4, LNX3_4; ligand of Numb protein X 3/4 [EC:2.3.2.27]
      K15685 CBLL1; E3 ubiquitin-protein ligase Hakai [EC:2.3.2.27]
      K15686 MEX3, RKHD; RNA-binding protein MEX3 [EC:2.3.2.27]
      K15687 MKRN; E3 ubiquitin-protein ligase makorin [EC:2.3.2.27]
      K15688 MUL1; E3 ubiquitin-protein ligase MUL1 [EC:2.3.2.27]
      K15689 NEURL3, LINCR; E3 ubiquitin-protein ligase NEURL3 [EC:2.3.2.27]
      K15691 RFWD3; E3 ubiquitin-protein ligase RFWD3 [EC:2.3.2.27]
      K15692 RNF13, RZF; E3 ubiquitin-protein ligase RNF13 [EC:2.3.2.27]
      K15693 RNF26; E3 ubiquitin-protein ligase RNF26 [EC:2.3.2.27]
      K15694 RNF43; E3 ubiquitin-protein ligase RNF43 [EC:2.3.2.27]
      K15695 RNF103, KF1; E3 ubiquitin-protein ligase RNF103 [EC:2.3.2.27]
      K15697 RNF114; E3 ubiquitin-protein ligase RNF114 [EC:2.3.2.27]
      K15700 RNF146; E3 ubiquitin-protein ligase RNF146 [EC:2.3.2.27]
      K15701 RNF130, GOLIATH; E3 ubiquitin-protein ligase RNF130 [EC:2.3.2.27]
      K15702 RNF133; E3 ubiquitin-protein ligase RNF133 [EC:2.3.2.27]
      K15703 RNF139, TRC8; E3 ubiquitin-protein ligase RNF139 [EC:2.3.2.27]
      K15704 RNF149; E3 ubiquitin-protein ligase RNF149 [EC:2.3.2.27]
      K15705 RNF152; E3 ubiquitin-protein ligase RNF152 [EC:2.3.2.27]
      K15706 RNF167; E3 ubiquitin-protein ligase RNF167 [EC:2.3.2.27]
      K15707 RNF170; E3 ubiquitin-protein ligase RNF170 [EC:2.3.2.27]
      K15708 RNF180; E3 ubiquitin-protein ligase RNF180 [EC:2.3.2.27]
      K15709 RNF187; E3 ubiquitin-protein ligase RNF187 [EC:2.3.2.27]
      K15710 SHPRH; E3 ubiquitin-protein ligase SHPRH [EC:5.6.2.- 2.3.2.27]
      K15711 SMARCA3, HLTF; SWI/SNF-related matrix-associated actin-dependent regulator of chromatin subfamily A3 [EC:5.6.2. 2.3.2.27]
      K15712 TTC3; E3 ubiquitin-protein ligase TTC3 [EC:2.3.2.27]
      K15713 UHRF2, NIRF; E3 ubiquitin-protein ligase UHRF2 [EC:2.3.2.27]
      K15714 ZNF645; E3 ubiquitin-protein ligase ZNF645 [EC:2.3.2.27]
      K15715 ZNRF4; E3 ubiquitin-protein ligase ZNRF4 [EC:2.3.2.27]
      K15716 ZSWIM2; E3 ubiquitin-protein ligase ZSWIM2 [EC:2.3.2.27]
      K16065 PIAS4; E3 SUMO-protein ligase PIAS4 [EC:2.3.2.27]
      K16271 RLIM, RNF12; E3 ubiquitin-protein ligase RLIM [EC:2.3.2.27]
      K16272 RNF135; E3 ubiquitin-protein ligase RNF135 [EC:2.3.2.27]
      K16273 ZNRF3; E3 ubiquitin-protein ligase ZNRF3 [EC:2.3.2.27]
      K16274 AIP2; E3 ubiquitin-protein ligase AIP2 [EC:2.3.2.27]
      K16275 BAH, NLA; E3 ubiquitin-protein ligase BAH [EC:2.3.2.27]
      K16277 DRIP; E3 ubiquitin-protein ligase DRIP [EC:2.3.2.27]
      K16278 HOS1; E3 ubiquitin-protein ligase HOS1 [EC:2.3.2.27]
      K16279 KEG; E3 ubiquitin-protein ligase KEG [EC:2.7.11.1 2.3.2.27]
      K16280 RGLG; E3 ubiquitin-protein ligase RGLG [EC:2.3.2.27]
      K16282 RHA2; E3 ubiquitin-protein ligase RHA2 [EC:2.3.2.27]
      K16283 SDIR1; E3 ubiquitin-protein ligase SDIR1 [EC:2.3.2.27]
      K16284 SIS3; E3 ubiquitin-protein ligase SIS3 [EC:2.3.2.27]
      K16285 XERICO; RING/U-box domain-containing protein [EC:2.3.2.27]
      K16286 EL5; E3 ubiquitin-protein ligase EL5 [EC:2.3.2.27]
      K17044 RNF166; E3 ubiquitin-protein ligase RNF166 [EC:2.3.2.27]
      K17821 RNF165; E3 ubiquitin-protein ligase RNF165 [EC:2.3.2.27]
      K19037 ATL23; E3 ubiquitin-protein ligase ATL23 [EC:2.3.2.27]
      K19038 ATL41; E3 ubiquitin-protein ligase ATL41 [EC:2.3.2.27]
      K19039 ATL7_58_59; E3 ubiquitin-protein ligase ATL7/58/59 [EC:2.3.2.27]
      K19040 ATL76S; E3 ubiquitin-protein ligase ATL10/75/76/77/78 [EC:2.3.2.27]
      K19041 RNF38_44; E3 ubiquitin-protein ligase RNF38/44 [EC:2.3.2.27]
      K19042 BOI; E3 ubiquitin-protein ligase BOI and related proteins [EC:2.3.2.27]
      K19043 RHF; E3 ubiquitin-protein ligase RHF [EC:2.3.2.27]
      K19044 XBAT32_33; E3 ubiquitin-protein ligase XBAT32/33 [EC:2.3.2.27]
      K19045 BB; E3 ubiquitin-protein ligase BIG BROTHER and related proteins [EC:2.3.2.27]
      K21504 IAP3; Baculoviridae E3 ubiquitin-protein ligase [EC:2.3.2.27]
      K21920 KCTD11; BTB/POZ domain-containing protein KCTD11 [EC:2.3.2.27]
      K22155 JADE2; E3 ubiquitin-protein ligase Jade-2 [EC:2.3.2.27]
      K22375 DCST1; E3 ubiquitin-protein ligase DCST1 [EC:2.3.2.27]
      K22376 KCMF1, FIGC; E3 ubiquitin-protein ligase KCMF1 [EC:2.3.2.27]
      K22377 LTN1; E3 ubiquitin-protein ligase listerin [EC:2.3.2.27]
      K22378 RNF181; E3 ubiquitin-protein ligase RNF181 [EC:2.3.2.27]
      K22379 RNFT1; E3 ubiquitin-protein ligase RNFT1 [EC:2.3.2.27]
      K22380 TMEM129; E3 ubiquitin-protein ligase TM129 [EC:2.3.2.27]
      K22381 ZNF598; E3 ubiquitin-protein ligase ZNF598 [EC:2.3.2.27]
      K22401 E4F1; transcription factor E4F1 / E3 ubiquitin-protein ligase [EC:2.3.2.27]
      K22517 CBLB; E3 ubiquitin-protein ligase CBL-B [EC:2.3.2.27]
      K22518 CBLC; E3 ubiquitin-protein ligase CBL-C [EC:2.3.2.27]
      K22645 SLX5; E3 ubiquitin-protein ligase complex SLX5-SLX8 subunit SLX5 [EC:2.3.2.27]
      K22646 SLX8; E3 ubiquitin-protein ligase complex SLX5-SLX8 subunit SLX8 [EC:2.3.2.27]
      K22651 RNF4; E3 ubiquitin-protein ligase RNF4 [EC:2.3.2.27]
      K22753 RNF6; E3 ubiquitin-protein ligase RNF6 [EC:2.3.2.27]
      K22754 RNF213; E3 ubiquitin-protein ligase RNF213 [EC:2.3.2.27]
      K22817 NSMCE1, NSE1; non-structural maintenance of chromosomes element 1 [EC:2.3.2.27]
      K23047 UNKL; E3 ubiquitin-protein ligase UNKL [EC:2.3.2.27]
      K23333 RMND5; E3 ubiquitin-protein transferase RMND5 [EC:2.3.2.27]
      K23787 DMA1_2; E3 ubiquitin-protein ligase DMA1/2 [EC:2.3.2.27]
      K23788 TUL1, FLY1_2; transmembrane E3 ubiquitin-protein ligase [EC:2.3.2.27]
      K23789 RNF145; E3 ubiquitin-protein ligase RNF145 [EC:2.3.2.27]
      K23828 ipaH1.4_2.5; E3 ubiquitin-protein ligase IpaH1.4/2.5 [EC:2.3.2.27]
      K23830 ipaH4.5; E3 ubiquitin-protein ligase IpaH4.5 [EC:2.3.2.27]
      K23831 ipaH0722; E3 ubiquitin-protein ligase IpaH0722 [EC:2.3.2.27]
      K23834 ipaH7.8; E3 ubiquitin-protein ligase IpaH7.8 [EC:2.3.2.27]
      K23946 slrP; E3 ubiquitin-protein ligase SlrP [EC:2.3.2.27]
      K24091 OBI1; ORC ubiquitin ligase 1 [EC:2.3.2.27]
      K25173 RNF112; E3 ubiquitin-protein ligase RNF112 [EC:2.3.2.27]
      K25174 RNF220; E3 ubiquitin-protein ligase RNF220 [EC:2.3.2.27]
      K25175 ZFP91; E3 ubiquitin-protein ligase ZFP91 [EC:2.3.2.27]
      K25192 RNF157; E3 ubiquitin-protein ligase RNF157 [EC:2.3.2.27]
      K25214 RNF186; E3 ubiquitin-protein ligase RNF186 [EC:2.3.2.27]
      K25840 AIRP2; E3 ubiquitin-protein ligase AIRP2 [EC:2.3.2.27]
      K26452 IE2; Alphabaculovirus E3 ubiquitin-protein ligase IE2 [EC:2.3.2.27]
      K26506 p28; Orthopoxvirus E3 ubiquitin-protein ligase p28 [EC:2.3.2.27]
      K26509 ORF63; Equid alphaherpesvirus E3 ubiquitin-protein ligase ICP0 [EC:2.3.2.27]
      K26516 LAP; Leporipoxvirus E3 ubiquitin-protein ligase LAP [EC:2.3.2.27]
      K26979 RNF10; E3 ubiquitin-protein ligase RNF10 [EC:2.3.2.27]
      K27504 LOG2; E3 ubiquitin-protein ligase LOG2 [EC:2.3.2.27]
      K27628 PUB12_13_14; U-box domain-containing protein 12/13/14 [EC:2.3.2.27]
      K27970 PUB2S; U-box gene family group I [EC:2.3.2.27]
      K28412 PUB42_43_44; U-box domain-containing protein 42/43/44 [EC:2.3.2.27]
      K28593 RFI2; E3 ubiquitin-protein ligase RFI2 and related proteins [EC:2.3.2.27]
    2.3.2.28 L-allo-isoleucyltransferase
